IDH3A: innate immunity interactions
Curated in InnateDB. Organism: Homo sapiens.

ADRB2 interacts with IDH3A (physical association). coimmunoprecipitation, epithelial cell, embryonic kidney cell line, PMID 23798571; affinity chromatography technology, PMID 23798571